proxyfan
Mus musculus, Comparative Toxicogenomics Database, MeSH C417965

Interactions in context:
- proxyfan analog binds to and results in increased activity of HRH3 protein (PMID 12706455)
